Dnaja3 (MGI:MGI:1933786)
Organism: Mus musculus
Type: Gene Ontology causal activity model

Annotated activities:
- Dnaja3 has GTPase regulator activity [direct assay: PMID 11116152]
- Dnaja3 acts causally upstream of or within mitochondrion organization [mutant phenotype: PMID 16327803]
- Dnaja3 acts causally upstream of or within apoptotic process [mutant phenotype: PMID 16327803]
- Dnaja3 acts causally upstream of or within small GTPase-mediated signal transduction [direct assay: PMID 11116152]
- Dnaja3 acts causally upstream of or within embryo development [mutant phenotype: PMID 14993262, PMID 16327803]
- Dnaja3 acts causally upstream of or within cellular senescence [direct assay: PMID 15572682]
- Dnaja3 acts causally upstream of or within positive regulation of T cell proliferation [mutant phenotype: PMID 15879105]
- Dnaja3 acts causally upstream of or within T cell differentiation in thymus [mutant phenotype: PMID 15879105]
- Dnaja3 acts causally upstream of or within activation-induced cell death of T cells [mutant phenotype: PMID 15879105]
- Dnaja3 acts causally upstream of or within obsolete negative regulation of NF-kappaB transcription factor activity [sequence orthology: PMID 15572682]
- Dnaja3 acts causally upstream of or within negative regulation of programmed cell death [mutant phenotype: PMID 14993262]
- Dnaja3 acts causally upstream of or within mitochondrial DNA replication [mutant phenotype: PMID 16327803]
- Dnaja3 has protein binding [physical interaction: PMID 16327803]
- Dnaja3 has protein binding; input Polg [physical interaction: PMID 16327803]
- Dnaja3 has protein binding; input Hspa9 [physical interaction: PMID 14993262]
- Dnaja3 has protein folding chaperone [physical interaction: PMID 11116152]
Other statements:
- Dnaja3 (located in cytosol) [direct assay: PMID 11116152]
- Dnaja3 (located in mitochondrion) [direct assay: PMID 11116152]
- Dnaja3 (located in mitochondrion) [direct assay: PMID 16327803]
- Dnaja3 (located in mitochondrion) [high throughput direct assay: PMID 18614015]
- Dnaja3 (located in mitochondrion) [mutant phenotype: PMID 14993262]
- Dnaja3 (located in nucleus) [direct assay: PMID 11116152]